Organism: Homo sapiens
Source: CellPhoneDB v5

Ligand -> receptor pairs (+ joins subunits):
TNC -> ITGB1+ITGA4 (ligand-receptor)
TNC -> ITGB1+ITGA8 (ligand-receptor)
TNC -> ITGB1+ITGA9 (ligand-receptor)
TNC -> ITGAV+ITGB3 (ligand-receptor)
TNC -> ITGAV+ITGB6 (ligand-receptor)

Ligand-side genes: TNC (Tenascin)
Receptor genes: ITGA4 (Integrin alpha-4); ITGA8 (Integrin alpha-8); ITGA9 (Integrin alpha-9); ITGAV (Integrin alpha-V); ITGB1 (Integrin beta-1); ITGB3 (Integrin beta-3); ITGB6 (Integrin beta-6)

Signalling family: Adhesion by tenascin